Regulon: NiaR regulon
Organism: Thermotoga sp. RQ2
Source: RegPrecise 3
Regulator type: Transcription factor
Regulation mode: repressor
Size: 5 genes in 2 operons
Method: comparative genomics reconstruction; positions are relative to the first gene's start codon
Biological process: NAD biosynthesis
Effector: Niacin
Regulator family: NiaR
Regulator locus tag: TRQ2_1265
Regulog: NiaR - Thermotogales

Regulated operons:
- niaR-niaP. Site: TTTACAGCAGGTGTAAA at -30 (score 6.9). Genes: niaR (TRQ2_1265): NAD biosynthesis transcription regulator, HTH_11 family; niaP (TRQ2_1266): Niacin transporter NiaP.
- nadB-nadA-nadC. Site: TTTACAGCAGGTGTAAA at -39 (score 6.9). Genes: nadB (TRQ2_1186): L-aspartate oxidase (EC 1.4.3.16); nadA (TRQ2_1185): Quinolinate synthase A (EC 2.5.1.72); nadC (TRQ2_1184): Nicotinate-nucleotide carboxylatingpyrophosphorylase (EC 2.4.2.19).
